Organism: Homo sapiens

Subunits
Conserved oligomeric Golgi complex subunit 1 (COG1, UniProt Q8WTW3). Required for normal Golgi function.
Conserved oligomeric Golgi complex subunit 8 (COG8, UniProt Q96MW5). Required for normal Golgi function.

Enzyme or complex: COG1-COG8 subcomplex